S-adenosyl-L-methionine biosynthesis in Nitrosospira multiformis (strain ATCC 25196 / NCIMB 11849 / C 71)

Class: Amino-acid biosynthesis

Sub-pathway: S-adenosyl-L-methionine from L-methionine
Step 1 of 1: S-adenosylmethionine synthase, gene metK (Nmul_A2541), UniProt Q2Y5Z1, EC 2.5.1.6
  L-methionine + ATP + H2O = S-adenosyl-L-methionine + phosphate + diphosphate [RHEA:21080]
  Cofactors: Mg(2+), K(+)
  Location: Cytoplasm
  Evidence for the pathway: by sequence model
